Pathway figure: Example module (L1) more densely connected in ER- group with red nodes indicate genes belonging to the immune response pathway
Paper: MetaDCN: meta-analysis framework for differential co-expression network detection with an application in breast cancer. Li Zhu, et al. Bioinformatics. 2017 Apr 15;33(8):1121-1129. PMC6041767, Fig. 2
Text mining of the figure suggests these Homo sapiens genes: DPT, C1S, FXYD1, IGSF6, BACH2, PSMB10, LAT2, SLIT2, SPARCL1, HLA-DMA, FCGR2A, RASSF2, CD69, DOK2, FBLN5, VIM, TMEM100, CD83, ITM2A, ANXA1, ALOX5, GEM, SKAP1, SFRP1, PTPN6, APOL3, SPRY1, RGL1, IL33, VAV1, CD3E, CLEC10A, PROS1, SAMSN1, ITGAL, CFH, CXCL13

Caption: (A) Example module (L1) more densely connected in ER- group with red nodes indicate genes belonging to the immune response pathway. (B) Example module (H7) more densely connected in ER+ group with red nodes indicate genes belonging to the complement cascade pathway. Nodes represent genes and links between them represents co-expression relationship. Each column corresponds to one independent study. (C) Visualization of immune response pathway supermodule. (D) Visualization of complement cascades pathway supermodules. The edge color represents the direction of differential gene co-expression, in which positive values (red color) represent ER-positive-favored co-expression and negative values (green color) show ER-negative-favored co-expression. Node color represents its origin of sub-modules, and the genes annotated in the immune response pathway are highlighted with dark circles. Edge width represents edge weight (Z score of differential co-expression) (Color version of this figure is available at Bioinformatics online.)
